A compound

Properties:
- Formula: C17H26N2O
- Exact mass: 274.2045
- Mol weight: 274.40

Classification:
- Narcotics and psychotropics in Japan [br08308.html] > Narcotics by Cabinet Order Article 1 (163 substances)

The compound described above: 5-Methoxy-N,N-diisopropyltryptamine
KEGG compound C22724
Also called: 3-[2-(Diisopropylamino)ethyl]-5-methoxyindole; 5-MeO-DIPT

Cross-references:
- CAS: 4021-34-5
- PubChem: 497620079
